MAGEH1 (melanoma antigen family H, 1)
Signalling relations curated in SPIKE. Organism: Homo sapiens.

- Interacts with: KPNA2 (IP) [PMID 15383276, 16713569]; PIAS4 (IP) [PMID 15383276, 16713569]; CDK5RAP2 (IP) [PMID 16169070]; TADA3 (IP) [PMID 15383276, 16713569]; NAP1L5 (IP) [PMID 16169070]; BRD7 (Y2H) [PMID 15383276]; MOAP1 (IP) [PMID 16189514, 16713569]